Organism: Hordeum vulgare (Barley)

Member: Linoleate 9S-lipoxygenase 1, gene LOX1.1, UniProt P29114, EC 1.13.11.58
  (9Z,12Z)-octadecadienoate + O2 = (9S)-hydroperoxy-(10E,12Z)-octadecadienoate [RHEA:30291]
  Cofactors: Fe cation
  Evidence for the pathway: by sequence model
Member: Lipoxygenase 2.1, chloroplastic, gene LOX2.1, UniProt P93184, EC 1.13.11.12
  (9Z,12Z)-octadecadienoate + O2 = (13S)-hydroperoxy-(9Z,11E)-octadecadienoate [RHEA:22780] PMID:9492266
  (9Z,12Z,15Z)-octadecatrienoate + O2 = (13S)-hydroperoxy-(9Z,11E,15Z)-octadecatrienoate [RHEA:34495] PMID:9492266
  Cofactors: Fe cation
  Location: Plastid, chloroplast
  Function: Plant lipoxygenase may be involved in a number of diverse aspects of plant physiology including growth and development, pest resistance, and senescence or responses to wounding. This enzyme is possibly involved in jasmonic acid synthesis. It exhibits linoleate 13-lipoxygenase and arachidonate 15-lipoxygenase activity.
  Evidence for the pathway: by sequence model
Member: Lipoxygenase 2.2, chloroplastic, gene LOX2.2, UniProt Q8GSM3, EC 1.13.11.12
  (9Z,12Z)-octadecadienoate + O2 = (13S)-hydroperoxy-(9Z,11E)-octadecadienoate [RHEA:22780]
  (9Z,12Z,15Z)-octadecatrienoate + O2 = (13S)-hydroperoxy-(9Z,11E,15Z)-octadecatrienoate [RHEA:34495]
  Cofactors: Fe cation
  Location: Plastid, chloroplast
  Evidence for the pathway: by sequence model
Member: Lipoxygenase 2.3, chloroplastic, gene LOX2.3, UniProt Q8GSM2, EC 1.13.11.12
  (9Z,12Z)-octadecadienoate + O2 = (13S)-hydroperoxy-(9Z,11E)-octadecadienoate [RHEA:22780]
  (9Z,12Z,15Z)-octadecatrienoate + O2 = (13S)-hydroperoxy-(9Z,11E,15Z)-octadecatrienoate [RHEA:34495]
  Cofactors: Fe cation
  Location: Plastid, chloroplast
  Evidence for the pathway: by sequence model

Pathway: oxylipin biosynthesis (lipid metabolism) in Hordeum vulgare (Barley).
